MNXR199633: reaction in the MetaNetX namespace

Reaction: UDP (MNXM1102128) + H(+) (MNXM1) + isoorientin 4'-O-beta;-D-glucoside (MNXM58087) = UDP-alpha-D-glucose (MNXM1364019) + isoorientin (MNXM736532)
Mass and charge balanced.
EC numbers: 2.4.1

The same reaction in each source database:
- MetaCyc RXN-22903: UDP-alpha-D-glucose + isoorientin => isoorientin 4'-O-beta;-D-glucoside + UDP + H+
